Pathway: 7,8-dihydroneopterin triphosphate biosynthesis
Organism: Bordetella petrii (strain ATCC BAA-461 / DSM 12804 / CCUG 43448 / CIP 107267 / Se-1111R)

Class: Cofactor biosynthesis

Sub-pathway: 7,8-dihydroneopterin triphosphate from GTP
Step 1 of 1: GTP cyclohydrolase FolE2, gene folE2 (Bpet3059), UniProt A9ITA7, EC 3.5.4.16
  GTP + H2O = 7,8-dihydroneopterin 3'-triphosphate + formate + H(+) [RHEA:17473]
  Function: Converts GTP to 7,8-dihydroneopterin triphosphate.
  Evidence for the pathway: by sequence model
